Isopentenyl diphosphate biosynthesis via DXP pathway in Escherichia coli O127:H6 (strain E2348/69 / EPEC)

Class: Isoprenoid biosynthesis

Sub-pathway: isopentenyl diphosphate from 1-deoxy-D-xylulose 5-phosphate
Step 2 of 6: 2-C-methyl-D-erythritol 4-phosphate cytidylyltransferase, gene ispD (E2348C_3017), UniProt B7UHG6, EC 2.7.7.60
  2-C-methyl-D-erythritol 4-phosphate + CTP + H(+) = 4-CDP-2-C-methyl-D-erythritol + diphosphate [RHEA:13429]
  Evidence for the pathway: by sequence model
Step 3 of 6: 4-diphosphocytidyl-2-C-methyl-D-erythritol kinase, gene ispE (E2348C_1331), UniProt B7UQ96, EC 2.7.1.148
  4-CDP-2-C-methyl-D-erythritol + ATP = 4-CDP-2-C-methyl-D-erythritol 2-phosphate + ADP + H(+) [RHEA:18437]
  Function: Catalyzes the phosphorylation of the position 2 hydroxy group of 4-diphosphocytidyl-2C-methyl-D-erythritol.
  Evidence for the pathway: by sequence model
Step 4 of 6: 2-C-methyl-D-erythritol 2,4-cyclodiphosphate synthase, gene ispF (E2348C_3016), UniProt B7UHG5, EC 4.6.1.12
  4-CDP-2-C-methyl-D-erythritol 2-phosphate = 2-C-methyl-D-erythritol 2,4-cyclic diphosphate + CMP [RHEA:23864]
  Cofactors: a divalent metal cation
  Evidence for the pathway: by sequence model
Step 5 of 6: 4-hydroxy-3-methylbut-2-en-1-yl diphosphate synthase (flavodoxin), gene ispG (E2348C_2798), UniProt B7UGW1, EC 1.17.7.3
  (2E)-4-hydroxy-3-methylbut-2-enyl diphosphate + oxidized [flavodoxin] + H2O + 2 H(+) = 2-C-methyl-D-erythritol 2,4-cyclic diphosphate + reduced [flavodoxin] [RHEA:43604]
  Cofactors: [4Fe-4S] cluster
  Function: Converts 2C-methyl-D-erythritol 2,4-cyclodiphosphate (ME-2,4cPP) into 1-hydroxy-2-methyl-2-(E)-butenyl 4-diphosphate.
  Evidence for the pathway: by sequence model
Step 6 of 6: 4-hydroxy-3-methylbut-2-enyl diphosphate reductase, gene ispH (E2348C_0029), UniProt B7UI74, EC 1.17.7.4
  isopentenyl diphosphate + 2 oxidized [2Fe-2S]-[ferredoxin] + H2O = (2E)-4-hydroxy-3-methylbut-2-enyl diphosphate + 2 reduced [2Fe-2S]-[ferredoxin] + 2 H(+) [RHEA:24488]
  dimethylallyl diphosphate + 2 oxidized [2Fe-2S]-[ferredoxin] + H2O = (2E)-4-hydroxy-3-methylbut-2-enyl diphosphate + 2 reduced [2Fe-2S]-[ferredoxin] + 2 H(+) [RHEA:24825]
  Cofactors: [4Fe-4S] cluster
  Evidence for the pathway: by sequence model
